L-glutamate degradation VI (to pyruvate) (MetaCyc pathway; reactions matched in BKMS-react)

1. L-threo-3-methylaspartate = L-glutamate
   enzyme: methylaspartate mutase (EC 5.4.99.1)
   note: natural substrates
   ids: KEGG R00262; MetaCyc METHYLASPARTATE-MUTASE-RXN; SABIO-RK 767; BRENDA BR33
2. L-threo-3-methylaspartate = mesaconate + NH3
   enzyme: methylaspartate ammonia-lyase (EC 4.3.1.2)
   note: natural substrates
   ids: KEGG R03696; MetaCyc METHYLASPARTATE-AMMONIA-LYASE-RXN; BRENDA BR487
3. (2S)-2-hydroxy-2-methylbutanedioate = acetate + pyruvate
   enzyme: isocitrate lyase (EC 4.1.3.1) [Saccharomyces cerevisiae S288C ICL1; Escherichia coli K-12 aceA; Arabidopsis thaliana ICL]; citramalate lyase (EC 4.1.3.22)
   note: multi-step reaction (see R03153+R00237); natural substrates, multi-step reaction
   ids: KEGG R00325; MetaCyc CITRAMALATE-LYASE-RXN; BRENDA BR3370
4. (S)-2-Methylmalate = 2-methylfumarate + H2O
   enzyme: fumarate hydratase (EC 4.2.1.2) [Homo sapiens FH; Mus musculus Fh; Saccharomyces cerevisiae S288C FUM1; Escherichia coli K-12 fumA, fumB, fumC, fumD, fumE; Arabidopsis thaliana FUM1, FUM2; Bacillus subtilis subsp. subtilis str. 168 fumC]; (S)-2-methylmalate dehydratase (EC 4.2.1.34)
   note: natural substrates
   ids: KEGG R03693; MetaCyc S-2-METHYLMALATE-DEHYDRATASE-RXN; BRENDA BR414
Gene names in square brackets are Swiss-Prot proteins with that EC number.